OR8U3 (olfactory receptor, family 5, subfamily R, member 1)
Signalling relations curated in SPIKE. Organism: Homo sapiens.

- Member of: Olfactory receptors-F5 (family)